# Targets of CKS1

Organism: Saccharomyces cerevisiae S288C
Source: Saccharomyces Genome Database

Repressed targets (1):
- CDC6 (YJL194W), AAA family ATPase CDC6

Regulator gene: YBR135W, cyclin-dependent protein kinase regulatory subunit CKS1
